Reaction: dATP (MNXM286) + flavodoxin (oxidized) (MNXM6270) + H2O (WATER) = ATP (MNXM3) + Flavodoxin reduced (MNXM6271)
Not balanced or not checked.
Compounds:
- dATP (MNXM286; chebi:61404), C10H12N5O12P3, charge -4, SMILES NC1=NC=NC2=C1N=CN2[C@H]1C[C@H](O)[C@@H](COP(=O)([O-])OP(=O)([O-])OP(=O)([O-])[O-])O1
- flavodoxin (oxidized) (MNXM6270; seedM:cpd15464)
- H2O (WATER; mnx:WATER), H2O, charge 0, SMILES [H]O[H]
- ATP (MNXM3; chebi:30616), C10H12N5O13P3, charge -4, SMILES NC1=NC=NC2=C1N=CN2[C@@H]1O[C@H](COP(=O)([O-])OP(=O)([O-])OP(=O)([O-])[O-])[C@@H](O)[C@H]1O
- Flavodoxin reduced (MNXM6271; biggM:flxr)

The same reaction in each source database:
- ModelSEED: ATP + flavodoxin (reduced) = H2O + dATP + flavodoxin (oxidized)

Names: ribonucleoside-triphosphate reductase (ATP) (flavodoxin); RNTR1c

Source identifiers: ModelSEED rxn09235
MetaNetX MNXR135994
